Reaction: H2O + trans-Oct-2-enoyl-CoA <-> (R)-3-Hydroxyoctanoyl-CoA (SABIO-RK)

Aeromonas caviae: enoyl-CoA hydratase 2 (EC 4.2.1.119), phaJ (O32472). Source: Expression and characterization of (R)-specific enoyl coenzyme A hydratase involved in polyhydroxyalkanoate biosynthesis by Aeromonas caviae (PMID 9457873).
  trans-Oct-2-enoyl-CoA + H2O => (R)-3-Hydroxyoctanoyl-CoA; rate law Michaelis-Menten; recombinant; pH 8, 30 °C; Vmax 4.167e-05 katal g^-1, Km(trans-Oct-2-enoyl-CoA) 5e-05 M
Homo sapiens: enoyl-CoA hydratase 2 (EC 4.2.1.119).
  trans-Oct-2-enoyl-CoA + H2O => (R)-3-Hydroxyoctanoyl-CoA; pH 7.5, 30 °C; Km(trans-Oct-2-enoyl-CoA) 4e-05 M, Vmax 0.007833 mol s^-1 g^-1
  trans-Oct-2-enoyl-CoA + H2O => (R)-3-Hydroxyoctanoyl-CoA; pH 7.5, 30 °C; Km(trans-Oct-2-enoyl-CoA) 3e-05 M, Vmax 0.01265 mol s^-1 g^-1
  trans-Oct-2-enoyl-CoA + H2O => (R)-3-Hydroxyoctanoyl-CoA; pH 7.5, 30 °C; Km(trans-Oct-2-enoyl-CoA) 4.3e-05 M, Vmax 0.02 mol s^-1 g^-1
  (R)-3-Hydroxyoctanoyl-CoA => trans-Oct-2-enoyl-CoA + H2O; pH 7.5, 30 °C; Km((R)-3-Hydroxyoctanoyl-CoA) 0.0001 M, Vmax 0.012 mol s^-1 g^-1
  (R)-3-Hydroxyoctanoyl-CoA => trans-Oct-2-enoyl-CoA + H2O; pH 7.5, 30 °C; Km((R)-3-Hydroxyoctanoyl-CoA) 9e-05 M, Vmax 0.02 mol s^-1 g^-1
  (R)-3-Hydroxyoctanoyl-CoA => trans-Oct-2-enoyl-CoA + H2O; pH 7.5, 30 °C; Vmax 0.02833 mol s^-1 g^-1, Km((R)-3-Hydroxyoctanoyl-CoA) 0.00014 M
Homo sapiens: enoyl-CoA hydratase 2 (EC 4.2.1.119), HSD17B4 (P51659). Source: Purification and properties of human D-3-hydroxyacyl-CoA dehydratase: medium-chain enoyl-CoA hydratase is D-3-hydroxyacyl-CoA dehydratase (PMID 8902629).
  H2O + trans-Oct-2-enoyl-CoA => (R)-3-Hydroxyoctanoyl-CoA; tissue liver; rate law Michaelis-Menten; pH 7.5, 30 °C; Vmax 0.01515 mol s^-1 g^-1, concentration(trans-Oct-2-enoyl-CoA) 0 to 0.0001 M, Km(trans-Oct-2-enoyl-CoA) 3e-05 M
  trans-Oct-2-enoyl-CoA + H2O => (R)-3-Hydroxyoctanoyl-CoA; tissue liver; rate law Michaelis-Menten; pH 7.5, 30 °C; Vmax 0.007833 mol s^-1 g^-1, Km(trans-Oct-2-enoyl-CoA) 4e-05 M, concentration(trans-Oct-2-enoyl-CoA) 0 to 0.0001 M